Proposed model for the biosynthetic pathway of S‐TeA in A
Discovery, Herbicidal Activity and Biosynthesis of a Novel Natural Tetramic Acid from Alternaria Species
. He Wang, et al. Adv Sci (Weinh). 2025 Jun;12(21). PMC12140367, F9

A proposed model for the biosynthetic pathway of S‐TeA in A. alternata. The precursor threonine is initially converted to the AMHA intermediate by reactions catalyzed by eight enzymes belonging to branched‐chain amino acid biosynthetic pathway in mitochondrion. AMHA is then transported to the cytosol, where acetyl groups are incorporated before being cyclized by NRPS. Finally, S‐TeA is released outside the cell. For comparison, the biosynthetic pathway of TeA is included. Carbon atoms are shown in black, nitrogen in blue, oxygen in red and hydrogen in gray. Each enzyme is displayed as molecular surfaces that can be distinguished by shape and color. The common enzyme reaction to the S‐TeA and TeA biosynthetic pathway is marked by an indigo arrow. The unique enzyme reactions of S‐TeA and TeA biosynthesis are marked as blue and purple arrows, respectively. Thr, threonine; OBA, 2‐oxobutanoic acid; Ac‐CoA, acetyl‐coenzyme A; 2EMA, 2‐ethylmalic acid; 3EMA, 3‐ethylmalic acid; OVA, 2‐oxovaleric acid; AHPA, 2‐acetyl‐2‐hydroxypentanoic acid; DHMHA, 2,3‐dihydroxy‐3‐methylhexanoic acid; MOHA, 3‐methyl‐2‐oxohexanoic acid; AMHA, 2‐amino‐3‐methylhexanoic acid; AHBA, 2‐acetyl‐2‐hydroxybutyric acid; DHMPA, 2,3‐dihydroxy‐3‐methylpentanoic acid; MOPA, 3‐methyl‐2‐oxopentanoic acid; Ile, isoleucine; TD, threonine deaminase; IPMS, 2‐isopropylmalate synthase; IPMDH, 3‐isopropylmalate dehydratase; ISMD, isopropylmalate dehydrogenase; ALS, acetolactate synthase; KARI, ketol‐acid reductoisomerase; DHAD, dihydroxy acid dehydratase; BCAT, branched‐chain amino acid aminotransferase; NRPS, non‐ribosomal peptide synthetases; AaMFS1, major facilitator superfamily protein 1 in A. alternata
